The Amphotericin B (Amphotericin) Family (TC 1.D.31)
====================================================

Transporter Classification Database family. Class 1: Channels/Pores; subclass 1.D: Non-Ribosomally Synthesized Channels.

Amphotericin B (AmB)is an antifungal archetype for small molecules that form transmembrane ion channels (see also TC family 1.D.20). Palacios et al. (2011) reported that a series of functional group-deficient probes have revealed many key underpinnings of the ion channel and antifungal activities of amphotericin B. Specifically, in stark contrast to two leading models, polar interactions between mycosamine and carboxylic acid appendages on neighboring amphotericin B molecules are not required for ion channel formation; nor are these functional groups required for binding to phospholipid bilayers. However, the mycosamine sugar is required for direct binding interactions between amphotericin B and ergosterol and cholesterol. Synthetically deleting this appendage also abolishes ion channel and antifungal activities. A mycosamine-mediated direct binding interaction between amphotericin B and ergosterol is probably required for both forming ion channels and killing yeast cells.

AmB self-assembles in lipid membranes with the polyol region lining a channel interior that funnels to its narrowest region at the C3-hydroxyl group. The C3-hydroxyl group was deleted, and the resulting derivative, C3deoxyAmB (C3deOAmB) was found to possess the same macrocycle conformation as AmB. It retains the capacity to form transmembrane ion channels, yet the conductance was threefold lower than that of AmB channels (Davis et al. 2015). Amphotericin probably promotes the formation of membrane toroidal pores (Falcón-González et al. 2017). AmB resides inside cell membranes and is highly ordered; its orientation is primarily parallel to phospholipid acyl chains, supporting the ion channel model (Dong et al. 2021). An analytical platform can be used for developing low-toxicity, resistance-refractory antifungal agents. The transmembrane transport of bicarbonate and other anions has been reviewed with emphasis on synthetic anion transporters (Martínez-Crespo and Valkenier 2022). The amphotericin B pore-forming activity can be triggered by phytochemicals (Efimova et al. 2023).

The antifungal antibiotic amphotericin B (AmB) forms ion channels with diameters of 3–10 Å via self-assembly of 6–12 molecules (Kumar and Madhavan 2023). Incorporation of a 2,2′-bipyridine (bpy) unit into AmB leads to Cu2+-mediated channel formation in a lipid bilayer. Channel formation as well as cation transport is pH regulated. At a high pH (8–10), the bpy group coordinates with Cu2+ to form dimers that self-assemble to form an ion channel that transports Ca2+. At lower pH, the transport activity is switched OFF. The pH-dependent Ca2+ ion transport in the presence of Cu2+ has been studied using lipid vesicles with arsenazo(iii) dye as a probe at pH 7.0 and pH 9.0. AmB shows negligible Ca2+ efflux at pH 7.0 and 9.0, while bpy-AmB shows not only a higher Ca2+ efflux than AmB at pH 7.0 but also a significant enhancement in efflux at pH 9.0. The Ca2+ efflux is diminished when the chelating agent EDTA, which inhibits metal coordination, is added (Kumar and Madhavan 2023).